MNXR150247: acyl-phosphate:D-glucose phosphotransferase

Reaction: D-glucose + an acyl phosphate = D-glucose 6-phosphate + Carboxylic acid
Not balanced or not checked.
Compounds:
- D-glucose (MNXM1364061; chebi:4167), C6H12O6, charge 0, SMILES OC[C@H]1OC(O)[C@H](O)[C@@H](O)[C@@H]1O
- an acyl phosphate (MNXM1999; chebi:59918), CO5P*, charge -2, SMILES [*]C(=O)OP(=O)([O-])[O-]
- D-glucose 6-phosphate (MNXM1364111; chebi:61548), C6H11O9P, charge -2, SMILES O=P([O-])([O-])OC[C@H]1OC(O)[C@H](O)[C@@H](O)[C@@H]1O
- Carboxylic acid (MNXM739620; seedM:cpd00049), CHO2*, charge 0, SMILES [*]C(=O)O[H]
EC numbers: 2.7.1.61 (acyl-phosphate--hexose phosphotransferase)

The same reaction in each source database:
- ModelSEED rxn11913 (acyl-phosphate:D-glucose phosphotransferase; R08404): D-Glucose + Acyl phosphate = Carboxylic acid + H+ + D-glucose-6-phosphate
